Curated chemical-gene interactions, Comparative Toxicogenomics Database (part 10 of 16)
Organism: Mus musculus

- [2,4,4'-trichlorobiphenyl co-treated with the compound co-treated with 2,4,5,2',5'-pentachlorobiphenyl co-treated with 2,2',3',4,4',5-hexachlorobiphenyl co-treated with 2,4,5,2',4',5'-hexachlorobiphenyl co-treated with PCB 180] results in increased expression of NME4 mRNA (PMID 25510870)
- [2,4,4'-trichlorobiphenyl co-treated with the compound co-treated with 2,4,5,2',5'-pentachlorobiphenyl co-treated with 2,2',3',4,4',5-hexachlorobiphenyl co-treated with 2,4,5,2',4',5'-hexachlorobiphenyl co-treated with PCB 180] results in decreased expression of NMNAT2 mRNA (PMID 25510870)
- [2,4,4'-trichlorobiphenyl co-treated with the compound co-treated with 2,4,5,2',5'-pentachlorobiphenyl co-treated with 2,2',3',4,4',5-hexachlorobiphenyl co-treated with 2,4,5,2',4',5'-hexachlorobiphenyl co-treated with PCB 180] results in decreased expression of NMS mRNA (PMID 25510870)
- [2,4,4'-trichlorobiphenyl co-treated with the compound co-treated with 2,4,5,2',5'-pentachlorobiphenyl co-treated with 2,2',3',4,4',5-hexachlorobiphenyl co-treated with 2,4,5,2',4',5'-hexachlorobiphenyl co-treated with PCB 180] results in increased expression of NNT mRNA (PMID 25510870)
- [2,4,4'-trichlorobiphenyl co-treated with the compound co-treated with 2,4,5,2',5'-pentachlorobiphenyl co-treated with 2,2',3',4,4',5-hexachlorobiphenyl co-treated with 2,4,5,2',4',5'-hexachlorobiphenyl co-treated with PCB 180] results in increased expression of NOL4 mRNA (PMID 25510870)
- [2,4,4'-trichlorobiphenyl co-treated with the compound co-treated with 2,4,5,2',5'-pentachlorobiphenyl co-treated with 2,2',3',4,4',5-hexachlorobiphenyl co-treated with 2,4,5,2',4',5'-hexachlorobiphenyl co-treated with PCB 180] results in increased expression of NOP58 mRNA (PMID 25510870)
- [2,4,4'-trichlorobiphenyl co-treated with the compound co-treated with 2,4,5,2',5'-pentachlorobiphenyl co-treated with 2,2',3',4,4',5-hexachlorobiphenyl co-treated with 2,4,5,2',4',5'-hexachlorobiphenyl co-treated with PCB 180] results in increased expression of NOVA1 mRNA (PMID 25510870)
- [2,4,4'-trichlorobiphenyl co-treated with the compound co-treated with 2,4,5,2',5'-pentachlorobiphenyl co-treated with 2,2',3',4,4',5-hexachlorobiphenyl co-treated with 2,4,5,2',4',5'-hexachlorobiphenyl co-treated with PCB 180] results in decreased expression of NPTX1 mRNA (PMID 25510870)
- [2,4,4'-trichlorobiphenyl co-treated with the compound co-treated with 2,4,5,2',5'-pentachlorobiphenyl co-treated with 2,2',3',4,4',5-hexachlorobiphenyl co-treated with 2,4,5,2',4',5'-hexachlorobiphenyl co-treated with PCB 180] results in decreased expression of NPY4R mRNA (PMID 25510870)
- [2,4,4'-trichlorobiphenyl co-treated with the compound co-treated with 2,4,5,2',5'-pentachlorobiphenyl co-treated with 2,2',3',4,4',5-hexachlorobiphenyl co-treated with 2,4,5,2',4',5'-hexachlorobiphenyl co-treated with PCB 180] results in decreased expression of NPY4R protein (PMID 25510870)
- [2,4,4'-trichlorobiphenyl co-treated with the compound co-treated with 2,4,5,2',5'-pentachlorobiphenyl co-treated with 2,2',3',4,4',5-hexachlorobiphenyl co-treated with 2,4,5,2',4',5'-hexachlorobiphenyl co-treated with PCB 180] results in decreased expression of NR3C2 mRNA (PMID 25510870)
- [2,4,4'-trichlorobiphenyl co-treated with the compound co-treated with 2,4,5,2',5'-pentachlorobiphenyl co-treated with 2,2',3',4,4',5-hexachlorobiphenyl co-treated with 2,4,5,2',4',5'-hexachlorobiphenyl co-treated with PCB 180] results in increased expression of NR4A2 mRNA (PMID 25510870)
- [2,4,4'-trichlorobiphenyl co-treated with the compound co-treated with 2,4,5,2',5'-pentachlorobiphenyl co-treated with 2,2',3',4,4',5-hexachlorobiphenyl co-treated with 2,4,5,2',4',5'-hexachlorobiphenyl co-treated with PCB 180] results in decreased expression of NRG3 mRNA (PMID 25510870)
- [2,4,4'-trichlorobiphenyl co-treated with the compound co-treated with 2,4,5,2',5'-pentachlorobiphenyl co-treated with 2,2',3',4,4',5-hexachlorobiphenyl co-treated with 2,4,5,2',4',5'-hexachlorobiphenyl co-treated with PCB 180] results in decreased expression of NRK mRNA (PMID 25510870)
- [2,4,4'-trichlorobiphenyl co-treated with the compound co-treated with 2,4,5,2',5'-pentachlorobiphenyl co-treated with 2,2',3',4,4',5-hexachlorobiphenyl co-treated with 2,4,5,2',4',5'-hexachlorobiphenyl co-treated with PCB 180] results in decreased expression of NRXN3 mRNA (PMID 25510870)
- [2,4,4'-trichlorobiphenyl co-treated with the compound co-treated with 2,4,5,2',5'-pentachlorobiphenyl co-treated with 2,2',3',4,4',5-hexachlorobiphenyl co-treated with 2,4,5,2',4',5'-hexachlorobiphenyl co-treated with PCB 180] results in increased expression of NSD2 mRNA (PMID 25510870)
- [2,4,4'-trichlorobiphenyl co-treated with the compound co-treated with 2,4,5,2',5'-pentachlorobiphenyl co-treated with 2,2',3',4,4',5-hexachlorobiphenyl co-treated with 2,4,5,2',4',5'-hexachlorobiphenyl co-treated with PCB 180] results in increased expression of NSF mRNA (PMID 25510870)
- [2,4,4'-trichlorobiphenyl co-treated with the compound co-treated with 2,4,5,2',5'-pentachlorobiphenyl co-treated with 2,2',3',4,4',5-hexachlorobiphenyl co-treated with 2,4,5,2',4',5'-hexachlorobiphenyl co-treated with PCB 180] results in increased expression of NSL1 mRNA (PMID 25510870)
- [2,4,4'-trichlorobiphenyl co-treated with the compound co-treated with 2,4,5,2',5'-pentachlorobiphenyl co-treated with 2,2',3',4,4',5-hexachlorobiphenyl co-treated with 2,4,5,2',4',5'-hexachlorobiphenyl co-treated with PCB 180] results in decreased expression of NTM mRNA (PMID 25510870)
- [2,4,4'-trichlorobiphenyl co-treated with the compound co-treated with 2,4,5,2',5'-pentachlorobiphenyl co-treated with 2,2',3',4,4',5-hexachlorobiphenyl co-treated with 2,4,5,2',4',5'-hexachlorobiphenyl co-treated with PCB 180] results in decreased expression of NTSR1 mRNA (PMID 25510870)
- [2,4,4'-trichlorobiphenyl co-treated with the compound co-treated with 2,4,5,2',5'-pentachlorobiphenyl co-treated with 2,2',3',4,4',5-hexachlorobiphenyl co-treated with 2,4,5,2',4',5'-hexachlorobiphenyl co-treated with PCB 180] results in increased expression of NUF2 mRNA (PMID 25510870)
- [2,4,4'-trichlorobiphenyl co-treated with the compound co-treated with 2,4,5,2',5'-pentachlorobiphenyl co-treated with 2,2',3',4,4',5-hexachlorobiphenyl co-treated with 2,4,5,2',4',5'-hexachlorobiphenyl co-treated with PCB 180] results in increased expression of NUP155 mRNA (PMID 25510870)
- [2,4,4'-trichlorobiphenyl co-treated with the compound co-treated with 2,4,5,2',5'-pentachlorobiphenyl co-treated with 2,2',3',4,4',5-hexachlorobiphenyl co-treated with 2,4,5,2',4',5'-hexachlorobiphenyl co-treated with PCB 180] results in increased expression of NUP205 mRNA (PMID 25510870)
- [2,4,4'-trichlorobiphenyl co-treated with the compound co-treated with 2,4,5,2',5'-pentachlorobiphenyl co-treated with 2,2',3',4,4',5-hexachlorobiphenyl co-treated with 2,4,5,2',4',5'-hexachlorobiphenyl co-treated with PCB 180] results in increased expression of NUP37 mRNA (PMID 25510870)
- [2,4,4'-trichlorobiphenyl co-treated with the compound co-treated with 2,4,5,2',5'-pentachlorobiphenyl co-treated with 2,2',3',4,4',5-hexachlorobiphenyl co-treated with 2,4,5,2',4',5'-hexachlorobiphenyl co-treated with PCB 180] results in decreased expression of NUP93 mRNA (PMID 25510870)
- [2,4,4'-trichlorobiphenyl co-treated with the compound co-treated with 2,4,5,2',5'-pentachlorobiphenyl co-treated with 2,2',3',4,4',5-hexachlorobiphenyl co-treated with 2,4,5,2',4',5'-hexachlorobiphenyl co-treated with PCB 180] results in decreased expression of NUPR2 mRNA (PMID 25510870)
- [2,4,4'-trichlorobiphenyl co-treated with the compound co-treated with 2,4,5,2',5'-pentachlorobiphenyl co-treated with 2,2',3',4,4',5-hexachlorobiphenyl co-treated with 2,4,5,2',4',5'-hexachlorobiphenyl co-treated with PCB 180] results in increased expression of NUSAP1 mRNA (PMID 25510870)
- [2,4,4'-trichlorobiphenyl co-treated with the compound co-treated with 2,4,5,2',5'-pentachlorobiphenyl co-treated with 2,2',3',4,4',5-hexachlorobiphenyl co-treated with 2,4,5,2',4',5'-hexachlorobiphenyl co-treated with PCB 180] results in decreased expression of NWD2 mRNA (PMID 25510870)
- [2,4,4'-trichlorobiphenyl co-treated with the compound co-treated with 2,4,5,2',5'-pentachlorobiphenyl co-treated with 2,2',3',4,4',5-hexachlorobiphenyl co-treated with 2,4,5,2',4',5'-hexachlorobiphenyl co-treated with PCB 180] results in decreased expression of NXNL1 mRNA (PMID 25510870)
- [2,4,4'-trichlorobiphenyl co-treated with the compound co-treated with 2,4,5,2',5'-pentachlorobiphenyl co-treated with 2,2',3',4,4',5-hexachlorobiphenyl co-treated with 2,4,5,2',4',5'-hexachlorobiphenyl co-treated with PCB 180] results in increased expression of NYAP2 mRNA (PMID 25510870)
- [2,4,4'-trichlorobiphenyl co-treated with the compound co-treated with 2,4,5,2',5'-pentachlorobiphenyl co-treated with 2,2',3',4,4',5-hexachlorobiphenyl co-treated with 2,4,5,2',4',5'-hexachlorobiphenyl co-treated with PCB 180] results in increased expression of OBI1 mRNA (PMID 25510870)
- [2,4,4'-trichlorobiphenyl co-treated with the compound co-treated with 2,4,5,2',5'-pentachlorobiphenyl co-treated with 2,2',3',4,4',5-hexachlorobiphenyl co-treated with 2,4,5,2',4',5'-hexachlorobiphenyl co-treated with PCB 180] results in increased expression of OBOX6 mRNA (PMID 25510870)
- [2,4,4'-trichlorobiphenyl co-treated with the compound co-treated with 2,4,5,2',5'-pentachlorobiphenyl co-treated with 2,2',3',4,4',5-hexachlorobiphenyl co-treated with 2,4,5,2',4',5'-hexachlorobiphenyl co-treated with PCB 180] results in decreased expression of OGDHL mRNA (PMID 25510870)
- [2,4,4'-trichlorobiphenyl co-treated with the compound co-treated with 2,4,5,2',5'-pentachlorobiphenyl co-treated with 2,2',3',4,4',5-hexachlorobiphenyl co-treated with 2,4,5,2',4',5'-hexachlorobiphenyl co-treated with PCB 180] results in increased expression of OGT mRNA (PMID 25510870)
- [2,4,4'-trichlorobiphenyl co-treated with the compound co-treated with 2,4,5,2',5'-pentachlorobiphenyl co-treated with 2,2',3',4,4',5-hexachlorobiphenyl co-treated with 2,4,5,2',4',5'-hexachlorobiphenyl co-treated with PCB 180] results in increased expression of OIP5 mRNA (PMID 25510870)
- [2,4,4'-trichlorobiphenyl co-treated with the compound co-treated with 2,4,5,2',5'-pentachlorobiphenyl co-treated with 2,2',3',4,4',5-hexachlorobiphenyl co-treated with 2,4,5,2',4',5'-hexachlorobiphenyl co-treated with PCB 180] results in decreased expression of OLFML3 mRNA (PMID 25510870)
- [2,4,4'-trichlorobiphenyl co-treated with the compound co-treated with 2,4,5,2',5'-pentachlorobiphenyl co-treated with 2,2',3',4,4',5-hexachlorobiphenyl co-treated with 2,4,5,2',4',5'-hexachlorobiphenyl co-treated with PCB 180] results in increased expression of OLIG3 mRNA (PMID 25510870)
- [2,4,4'-trichlorobiphenyl co-treated with the compound co-treated with 2,4,5,2',5'-pentachlorobiphenyl co-treated with 2,2',3',4,4',5-hexachlorobiphenyl co-treated with 2,4,5,2',4',5'-hexachlorobiphenyl co-treated with PCB 180] results in decreased expression of OMG mRNA (PMID 25510870)
- [2,4,4'-trichlorobiphenyl co-treated with the compound co-treated with 2,4,5,2',5'-pentachlorobiphenyl co-treated with 2,2',3',4,4',5-hexachlorobiphenyl co-treated with 2,4,5,2',4',5'-hexachlorobiphenyl co-treated with PCB 180] results in decreased expression of OPCML mRNA (PMID 25510870)
- [2,4,4'-trichlorobiphenyl co-treated with the compound co-treated with 2,4,5,2',5'-pentachlorobiphenyl co-treated with 2,2',3',4,4',5-hexachlorobiphenyl co-treated with 2,4,5,2',4',5'-hexachlorobiphenyl co-treated with PCB 180] results in decreased expression of OPRM1 mRNA (PMID 25510870)
- [2,4,4'-trichlorobiphenyl co-treated with the compound co-treated with 2,4,5,2',5'-pentachlorobiphenyl co-treated with 2,2',3',4,4',5-hexachlorobiphenyl co-treated with 2,4,5,2',4',5'-hexachlorobiphenyl co-treated with PCB 180] results in decreased expression of OR10AD1C mRNA (PMID 25510870)
- [2,4,4'-trichlorobiphenyl co-treated with the compound co-treated with 2,4,5,2',5'-pentachlorobiphenyl co-treated with 2,2',3',4,4',5-hexachlorobiphenyl co-treated with 2,4,5,2',4',5'-hexachlorobiphenyl co-treated with PCB 180] results in decreased expression of OR10AK12 mRNA (PMID 25510870)
- [2,4,4'-trichlorobiphenyl co-treated with the compound co-treated with 2,4,5,2',5'-pentachlorobiphenyl co-treated with 2,2',3',4,4',5-hexachlorobiphenyl co-treated with 2,4,5,2',4',5'-hexachlorobiphenyl co-treated with PCB 180] results in decreased expression of OR10AK7 mRNA (PMID 25510870)
- [2,4,4'-trichlorobiphenyl co-treated with the compound co-treated with 2,4,5,2',5'-pentachlorobiphenyl co-treated with 2,2',3',4,4',5-hexachlorobiphenyl co-treated with 2,4,5,2',4',5'-hexachlorobiphenyl co-treated with PCB 180] results in decreased expression of OR10C1 mRNA (PMID 25510870)
- [2,4,4'-trichlorobiphenyl co-treated with the compound co-treated with 2,4,5,2',5'-pentachlorobiphenyl co-treated with 2,2',3',4,4',5-hexachlorobiphenyl co-treated with 2,4,5,2',4',5'-hexachlorobiphenyl co-treated with PCB 180] results in decreased expression of OR10S1 mRNA (PMID 25510870)
- [2,4,4'-trichlorobiphenyl co-treated with the compound co-treated with 2,4,5,2',5'-pentachlorobiphenyl co-treated with 2,2',3',4,4',5-hexachlorobiphenyl co-treated with 2,4,5,2',4',5'-hexachlorobiphenyl co-treated with PCB 180] results in decreased expression of OR13A27 mRNA (PMID 25510870)
- [2,4,4'-trichlorobiphenyl co-treated with the compound co-treated with 2,4,5,2',5'-pentachlorobiphenyl co-treated with 2,2',3',4,4',5-hexachlorobiphenyl co-treated with 2,4,5,2',4',5'-hexachlorobiphenyl co-treated with PCB 180] results in decreased expression of OR13C7B mRNA (PMID 25510870)
- [2,4,4'-trichlorobiphenyl co-treated with the compound co-treated with 2,4,5,2',5'-pentachlorobiphenyl co-treated with 2,2',3',4,4',5-hexachlorobiphenyl co-treated with 2,4,5,2',4',5'-hexachlorobiphenyl co-treated with PCB 180] results in decreased expression of OR1AD8 mRNA (PMID 25510870)
- [2,4,4'-trichlorobiphenyl co-treated with the compound co-treated with 2,4,5,2',5'-pentachlorobiphenyl co-treated with 2,2',3',4,4',5-hexachlorobiphenyl co-treated with 2,4,5,2',4',5'-hexachlorobiphenyl co-treated with PCB 180] results in increased expression of OR1E32 mRNA (PMID 25510870)
- [2,4,4'-trichlorobiphenyl co-treated with the compound co-treated with 2,4,5,2',5'-pentachlorobiphenyl co-treated with 2,2',3',4,4',5-hexachlorobiphenyl co-treated with 2,4,5,2',4',5'-hexachlorobiphenyl co-treated with PCB 180] results in increased expression of OR1F19 mRNA (PMID 25510870)
- [2,4,4'-trichlorobiphenyl co-treated with the compound co-treated with 2,4,5,2',5'-pentachlorobiphenyl co-treated with 2,2',3',4,4',5-hexachlorobiphenyl co-treated with 2,4,5,2',4',5'-hexachlorobiphenyl co-treated with PCB 180] results in increased expression of OR1J11 mRNA (PMID 25510870)
- [2,4,4'-trichlorobiphenyl co-treated with the compound co-treated with 2,4,5,2',5'-pentachlorobiphenyl co-treated with 2,2',3',4,4',5-hexachlorobiphenyl co-treated with 2,4,5,2',4',5'-hexachlorobiphenyl co-treated with PCB 180] results in decreased expression of OR1L8 mRNA (PMID 25510870)
- [2,4,4'-trichlorobiphenyl co-treated with the compound co-treated with 2,4,5,2',5'-pentachlorobiphenyl co-treated with 2,2',3',4,4',5-hexachlorobiphenyl co-treated with 2,4,5,2',4',5'-hexachlorobiphenyl co-treated with PCB 180] results in decreased expression of OR2A25 mRNA (PMID 25510870)
- [2,4,4'-trichlorobiphenyl co-treated with the compound co-treated with 2,4,5,2',5'-pentachlorobiphenyl co-treated with 2,2',3',4,4',5-hexachlorobiphenyl co-treated with 2,4,5,2',4',5'-hexachlorobiphenyl co-treated with PCB 180] affects the expression of OR2AG1 mRNA (PMID 25510870)
- [2,4,4'-trichlorobiphenyl co-treated with the compound co-treated with 2,4,5,2',5'-pentachlorobiphenyl co-treated with 2,2',3',4,4',5-hexachlorobiphenyl co-treated with 2,4,5,2',4',5'-hexachlorobiphenyl co-treated with PCB 180] results in decreased expression of OR2AG13 mRNA (PMID 25510870)
- [2,4,4'-trichlorobiphenyl co-treated with the compound co-treated with 2,4,5,2',5'-pentachlorobiphenyl co-treated with 2,2',3',4,4',5-hexachlorobiphenyl co-treated with 2,4,5,2',4',5'-hexachlorobiphenyl co-treated with PCB 180] results in decreased expression of OR2AG2B mRNA (PMID 25510870)
- [2,4,4'-trichlorobiphenyl co-treated with the compound co-treated with 2,4,5,2',5'-pentachlorobiphenyl co-treated with 2,2',3',4,4',5-hexachlorobiphenyl co-treated with 2,4,5,2',4',5'-hexachlorobiphenyl co-treated with PCB 180] results in decreased expression of OR2K2 mRNA (PMID 25510870)
- [2,4,4'-trichlorobiphenyl co-treated with the compound co-treated with 2,4,5,2',5'-pentachlorobiphenyl co-treated with 2,2',3',4,4',5-hexachlorobiphenyl co-treated with 2,4,5,2',4',5'-hexachlorobiphenyl co-treated with PCB 180] results in decreased expression of OR2Z9 mRNA (PMID 25510870)
- [2,4,4'-trichlorobiphenyl co-treated with the compound co-treated with 2,4,5,2',5'-pentachlorobiphenyl co-treated with 2,2',3',4,4',5-hexachlorobiphenyl co-treated with 2,4,5,2',4',5'-hexachlorobiphenyl co-treated with PCB 180] results in decreased expression of OR3A1B mRNA (PMID 25510870)
- [2,4,4'-trichlorobiphenyl co-treated with the compound co-treated with 2,4,5,2',5'-pentachlorobiphenyl co-treated with 2,2',3',4,4',5-hexachlorobiphenyl co-treated with 2,4,5,2',4',5'-hexachlorobiphenyl co-treated with PCB 180] results in decreased expression of OR3A1C mRNA (PMID 25510870)
- [2,4,4'-trichlorobiphenyl co-treated with the compound co-treated with 2,4,5,2',5'-pentachlorobiphenyl co-treated with 2,2',3',4,4',5-hexachlorobiphenyl co-treated with 2,4,5,2',4',5'-hexachlorobiphenyl co-treated with PCB 180] results in decreased expression of OR4A67 mRNA (PMID 25510870)
- [2,4,4'-trichlorobiphenyl co-treated with the compound co-treated with 2,4,5,2',5'-pentachlorobiphenyl co-treated with 2,2',3',4,4',5-hexachlorobiphenyl co-treated with 2,4,5,2',4',5'-hexachlorobiphenyl co-treated with PCB 180] results in decreased expression of OR4C100 mRNA (PMID 25510870)
- [2,4,4'-trichlorobiphenyl co-treated with the compound co-treated with 2,4,5,2',5'-pentachlorobiphenyl co-treated with 2,2',3',4,4',5-hexachlorobiphenyl co-treated with 2,4,5,2',4',5'-hexachlorobiphenyl co-treated with PCB 180] results in decreased expression of OR4C3 mRNA (PMID 25510870)
- [2,4,4'-trichlorobiphenyl co-treated with the compound co-treated with 2,4,5,2',5'-pentachlorobiphenyl co-treated with 2,2',3',4,4',5-hexachlorobiphenyl co-treated with 2,4,5,2',4',5'-hexachlorobiphenyl co-treated with PCB 180] results in decreased expression of OR4D2 mRNA (PMID 25510870)
- [2,4,4'-trichlorobiphenyl co-treated with the compound co-treated with 2,4,5,2',5'-pentachlorobiphenyl co-treated with 2,2',3',4,4',5-hexachlorobiphenyl co-treated with 2,4,5,2',4',5'-hexachlorobiphenyl co-treated with PCB 180] results in decreased expression of OR51H1 mRNA (PMID 25510870)
- [2,4,4'-trichlorobiphenyl co-treated with the compound co-treated with 2,4,5,2',5'-pentachlorobiphenyl co-treated with 2,2',3',4,4',5-hexachlorobiphenyl co-treated with 2,4,5,2',4',5'-hexachlorobiphenyl co-treated with PCB 180] results in decreased expression of OR51K2 mRNA (PMID 25510870)
- [2,4,4'-trichlorobiphenyl co-treated with the compound co-treated with 2,4,5,2',5'-pentachlorobiphenyl co-treated with 2,2',3',4,4',5-hexachlorobiphenyl co-treated with 2,4,5,2',4',5'-hexachlorobiphenyl co-treated with PCB 180] results in decreased expression of OR52E3 mRNA (PMID 25510870)
- [2,4,4'-trichlorobiphenyl co-treated with the compound co-treated with 2,4,5,2',5'-pentachlorobiphenyl co-treated with 2,2',3',4,4',5-hexachlorobiphenyl co-treated with 2,4,5,2',4',5'-hexachlorobiphenyl co-treated with PCB 180] results in decreased expression of OR52X1 mRNA (PMID 25510870)
- [2,4,4'-trichlorobiphenyl co-treated with the compound co-treated with 2,4,5,2',5'-pentachlorobiphenyl co-treated with 2,2',3',4,4',5-hexachlorobiphenyl co-treated with 2,4,5,2',4',5'-hexachlorobiphenyl co-treated with PCB 180] results in decreased expression of OR56B35 mRNA (PMID 25510870)
- [2,4,4'-trichlorobiphenyl co-treated with the compound co-treated with 2,4,5,2',5'-pentachlorobiphenyl co-treated with 2,2',3',4,4',5-hexachlorobiphenyl co-treated with 2,4,5,2',4',5'-hexachlorobiphenyl co-treated with PCB 180] results in decreased expression of OR5A1 mRNA (PMID 25510870)
- [2,4,4'-trichlorobiphenyl co-treated with the compound co-treated with 2,4,5,2',5'-pentachlorobiphenyl co-treated with 2,2',3',4,4',5-hexachlorobiphenyl co-treated with 2,4,5,2',4',5'-hexachlorobiphenyl co-treated with PCB 180] results in decreased expression of OR5AC16 mRNA (PMID 25510870)
- [2,4,4'-trichlorobiphenyl co-treated with the compound co-treated with 2,4,5,2',5'-pentachlorobiphenyl co-treated with 2,2',3',4,4',5-hexachlorobiphenyl co-treated with 2,4,5,2',4',5'-hexachlorobiphenyl co-treated with PCB 180] results in decreased expression of OR5AK4 mRNA (PMID 25510870)
- [2,4,4'-trichlorobiphenyl co-treated with the compound co-treated with 2,4,5,2',5'-pentachlorobiphenyl co-treated with 2,2',3',4,4',5-hexachlorobiphenyl co-treated with 2,4,5,2',4',5'-hexachlorobiphenyl co-treated with PCB 180] results in decreased expression of OR5AL5 mRNA (PMID 25510870)
- [2,4,4'-trichlorobiphenyl co-treated with the compound co-treated with 2,4,5,2',5'-pentachlorobiphenyl co-treated with 2,2',3',4,4',5-hexachlorobiphenyl co-treated with 2,4,5,2',4',5'-hexachlorobiphenyl co-treated with PCB 180] results in decreased expression of OR5AQ1 mRNA (PMID 25510870)
- [2,4,4'-trichlorobiphenyl co-treated with the compound co-treated with 2,4,5,2',5'-pentachlorobiphenyl co-treated with 2,2',3',4,4',5-hexachlorobiphenyl co-treated with 2,4,5,2',4',5'-hexachlorobiphenyl co-treated with PCB 180] results in decreased expression of OR5BH3 mRNA (PMID 25510870)
- [2,4,4'-trichlorobiphenyl co-treated with the compound co-treated with 2,4,5,2',5'-pentachlorobiphenyl co-treated with 2,2',3',4,4',5-hexachlorobiphenyl co-treated with 2,4,5,2',4',5'-hexachlorobiphenyl co-treated with PCB 180] results in decreased expression of OR5D43 mRNA (PMID 25510870)
- [2,4,4'-trichlorobiphenyl co-treated with the compound co-treated with 2,4,5,2',5'-pentachlorobiphenyl co-treated with 2,2',3',4,4',5-hexachlorobiphenyl co-treated with 2,4,5,2',4',5'-hexachlorobiphenyl co-treated with PCB 180] results in decreased expression of OR5K8 mRNA (PMID 25510870)
- [2,4,4'-trichlorobiphenyl co-treated with the compound co-treated with 2,4,5,2',5'-pentachlorobiphenyl co-treated with 2,2',3',4,4',5-hexachlorobiphenyl co-treated with 2,4,5,2',4',5'-hexachlorobiphenyl co-treated with PCB 180] results in increased expression of OR5P4 mRNA (PMID 25510870)
- [2,4,4'-trichlorobiphenyl co-treated with the compound co-treated with 2,4,5,2',5'-pentachlorobiphenyl co-treated with 2,2',3',4,4',5-hexachlorobiphenyl co-treated with 2,4,5,2',4',5'-hexachlorobiphenyl co-treated with PCB 180] results in decreased expression of OR5V1B mRNA (PMID 25510870)
- [2,4,4'-trichlorobiphenyl co-treated with the compound co-treated with 2,4,5,2',5'-pentachlorobiphenyl co-treated with 2,2',3',4,4',5-hexachlorobiphenyl co-treated with 2,4,5,2',4',5'-hexachlorobiphenyl co-treated with PCB 180] results in decreased expression of OR6A2 mRNA (PMID 25510870)
- [2,4,4'-trichlorobiphenyl co-treated with the compound co-treated with 2,4,5,2',5'-pentachlorobiphenyl co-treated with 2,2',3',4,4',5-hexachlorobiphenyl co-treated with 2,4,5,2',4',5'-hexachlorobiphenyl co-treated with PCB 180] results in decreased expression of OR6AE1 mRNA (PMID 25510870)
- [2,4,4'-trichlorobiphenyl co-treated with the compound co-treated with 2,4,5,2',5'-pentachlorobiphenyl co-treated with 2,2',3',4,4',5-hexachlorobiphenyl co-treated with 2,4,5,2',4',5'-hexachlorobiphenyl co-treated with PCB 180] results in decreased expression of OR6B2B mRNA (PMID 25510870)
- [2,4,4'-trichlorobiphenyl co-treated with the compound co-treated with 2,4,5,2',5'-pentachlorobiphenyl co-treated with 2,2',3',4,4',5-hexachlorobiphenyl co-treated with 2,4,5,2',4',5'-hexachlorobiphenyl co-treated with PCB 180] results in decreased expression of OR6B9 mRNA (PMID 25510870)
- [2,4,4'-trichlorobiphenyl co-treated with the compound co-treated with 2,4,5,2',5'-pentachlorobiphenyl co-treated with 2,2',3',4,4',5-hexachlorobiphenyl co-treated with 2,4,5,2',4',5'-hexachlorobiphenyl co-treated with PCB 180] results in decreased expression of OR6C201 mRNA (PMID 25510870)
- [2,4,4'-trichlorobiphenyl co-treated with the compound co-treated with 2,4,5,2',5'-pentachlorobiphenyl co-treated with 2,2',3',4,4',5-hexachlorobiphenyl co-treated with 2,4,5,2',4',5'-hexachlorobiphenyl co-treated with PCB 180] results in decreased expression of OR6Y1 mRNA (PMID 25510870)
- [2,4,4'-trichlorobiphenyl co-treated with the compound co-treated with 2,4,5,2',5'-pentachlorobiphenyl co-treated with 2,2',3',4,4',5-hexachlorobiphenyl co-treated with 2,4,5,2',4',5'-hexachlorobiphenyl co-treated with PCB 180] results in increased expression of OR7G31 mRNA (PMID 25510870)
- [2,4,4'-trichlorobiphenyl co-treated with the compound co-treated with 2,4,5,2',5'-pentachlorobiphenyl co-treated with 2,2',3',4,4',5-hexachlorobiphenyl co-treated with 2,4,5,2',4',5'-hexachlorobiphenyl co-treated with PCB 180] results in decreased expression of OR8B12 mRNA (PMID 25510870)
- [2,4,4'-trichlorobiphenyl co-treated with the compound co-treated with 2,4,5,2',5'-pentachlorobiphenyl co-treated with 2,2',3',4,4',5-hexachlorobiphenyl co-treated with 2,4,5,2',4',5'-hexachlorobiphenyl co-treated with PCB 180] results in decreased expression of OR8B55 mRNA (PMID 25510870)
- [2,4,4'-trichlorobiphenyl co-treated with the compound co-treated with 2,4,5,2',5'-pentachlorobiphenyl co-treated with 2,2',3',4,4',5-hexachlorobiphenyl co-treated with 2,4,5,2',4',5'-hexachlorobiphenyl co-treated with PCB 180] results in increased expression of OR8C20 mRNA (PMID 25510870)
- [2,4,4'-trichlorobiphenyl co-treated with the compound co-treated with 2,4,5,2',5'-pentachlorobiphenyl co-treated with 2,2',3',4,4',5-hexachlorobiphenyl co-treated with 2,4,5,2',4',5'-hexachlorobiphenyl co-treated with PCB 180] results in decreased expression of OR8K18 mRNA (PMID 25510870)
- [2,4,4'-trichlorobiphenyl co-treated with the compound co-treated with 2,4,5,2',5'-pentachlorobiphenyl co-treated with 2,2',3',4,4',5-hexachlorobiphenyl co-treated with 2,4,5,2',4',5'-hexachlorobiphenyl co-treated with PCB 180] results in decreased expression of OR8K23 mRNA (PMID 25510870)
- [2,4,4'-trichlorobiphenyl co-treated with the compound co-treated with 2,4,5,2',5'-pentachlorobiphenyl co-treated with 2,2',3',4,4',5-hexachlorobiphenyl co-treated with 2,4,5,2',4',5'-hexachlorobiphenyl co-treated with PCB 180] results in decreased expression of ORM1 mRNA (PMID 25510870)
- [2,4,4'-trichlorobiphenyl co-treated with the compound co-treated with 2,4,5,2',5'-pentachlorobiphenyl co-treated with 2,2',3',4,4',5-hexachlorobiphenyl co-treated with 2,4,5,2',4',5'-hexachlorobiphenyl co-treated with PCB 180] results in increased expression of OTUD4 mRNA (PMID 25510870)
- [2,4,4'-trichlorobiphenyl co-treated with the compound co-treated with 2,4,5,2',5'-pentachlorobiphenyl co-treated with 2,2',3',4,4',5-hexachlorobiphenyl co-treated with 2,4,5,2',4',5'-hexachlorobiphenyl co-treated with PCB 180] results in increased expression of OTX1 mRNA (PMID 25510870)
- [2,4,4'-trichlorobiphenyl co-treated with the compound co-treated with 2,4,5,2',5'-pentachlorobiphenyl co-treated with 2,2',3',4,4',5-hexachlorobiphenyl co-treated with 2,4,5,2',4',5'-hexachlorobiphenyl co-treated with PCB 180] results in decreased expression of OVGP1 mRNA (PMID 25510870)
- [2,4,4'-trichlorobiphenyl co-treated with the compound co-treated with 2,4,5,2',5'-pentachlorobiphenyl co-treated with 2,2',3',4,4',5-hexachlorobiphenyl co-treated with 2,4,5,2',4',5'-hexachlorobiphenyl co-treated with PCB 180] results in decreased expression of OXCT2A mRNA (PMID 25510870)
- [2,4,4'-trichlorobiphenyl co-treated with the compound co-treated with 2,4,5,2',5'-pentachlorobiphenyl co-treated with 2,2',3',4,4',5-hexachlorobiphenyl co-treated with 2,4,5,2',4',5'-hexachlorobiphenyl co-treated with PCB 180] results in decreased expression of OXLD1 mRNA (PMID 25510870)
- [2,4,4'-trichlorobiphenyl co-treated with the compound co-treated with 2,4,5,2',5'-pentachlorobiphenyl co-treated with 2,2',3',4,4',5-hexachlorobiphenyl co-treated with 2,4,5,2',4',5'-hexachlorobiphenyl co-treated with PCB 180] results in increased expression of PABPC2 mRNA (PMID 25510870)
- [2,4,4'-trichlorobiphenyl co-treated with the compound co-treated with 2,4,5,2',5'-pentachlorobiphenyl co-treated with 2,2',3',4,4',5-hexachlorobiphenyl co-treated with 2,4,5,2',4',5'-hexachlorobiphenyl co-treated with PCB 180] results in decreased expression of PABPC6 mRNA (PMID 25510870)

Compound: 2,5,2',5'-tetrachlorobiphenyl (MeSH C009407)
